Msh3 (MGI:MGI:109519)
Organism: Mus musculus
Type: Gene Ontology causal activity model

Annotated activities:
- Msh3 has DNA binding [genetic interaction: PMID 10545954]
- Msh3 has centromeric DNA binding; occurs in spermatocyte; occurs in testis [direct assay: PMID 16260499]
- Msh3 has damaged DNA binding [genetic interaction: PMID 10545954]
- Msh3 acts causally upstream of or within mismatch repair [genetic interaction: PMID 16728433]
- Msh3 acts causally upstream of or within not somatic hypermutation of immunoglobulin genes [mutant phenotype: PMID 10662804]
- Msh3 acts causally upstream of or within somatic recombination of immunoglobulin gene segments [mutant phenotype: PMID 15238604]